DUMP biosynthesis in Methanothermobacter thermautotrophicus (strain ATCC 29096 / DSM 1053 / JCM 10044 / NBRC 100330 / Delta H) (Methanobacterium thermoautotrophicum)

Class: Pyrimidine metabolism

Sub-pathway: dUMP from dCTP
Step 1 of 1: dCTP deaminase, dUMP-forming, gene dcd (MTH_1847), UniProt O27875, EC 3.5.4.30
  dCTP + 2 H2O = dUMP + NH4(+) + diphosphate [RHEA:19205]
  Function: Bifunctional enzyme that catalyzes both the deamination of dCTP to dUTP and the hydrolysis of dUTP to dUMP without releasing the toxic dUTP intermediate.
  Evidence for the pathway: by sequence model

Sub-pathway: dUMP from dCTP (dUTP route)
Step 2 of 2: Probable deoxyuridine 5'-triphosphate nucleotidohydrolase, gene dut (MTH_1605), UniProt O27642, EC 3.6.1.23
  dUTP + H2O = dUMP + diphosphate + H(+) [RHEA:10248]
  Function: This enzyme is involved in nucleotide metabolism: it produces dUMP, the immediate precursor of thymidine nucleotides and it decreases the intracellular concentration of dUTP so that uracil cannot be incorporated into DNA.
  Evidence for the pathway: by sequence model
